Schematic in vivo biosynthetic pathway from 18:3n3 and 18:2n6 mediated by ELOVL4 and other ELOVL family proteins
ELOVL4 protein preferentially elongates 20:5n3 to very long chain PUFAs over 20:4n6 and 22:6n3. Man Yu, et al. J Lipid Res. 2012 Mar;53(3):494-504. PMC3276472, F1

Schematic in vivo biosynthetic pathway from 18:3n3 and 18:2n6 mediated by ELOVL4 and other ELOVL family proteins. Desaturase and elongation steps are consecutively performed by fatty acid desaturase-1 (FADS1 or Δ5 desaturase), fatty acid desaturase-2 (FADS2 or Δ6 desaturase), and ELOVL1-5. Although some elongases are specific for a single step, others are nonspecific or multifunctional and act at several steps (e.g., human ELOVL5 and murine ELOVL2) ().

Candidate Homo sapiens genes, from OCR of the figure and alias matching: ELOVL2, ELOVL5, ELOVL3, ELOVL1, ELOVL4
Candidate Mus musculus genes, from OCR of the figure and alias matching: Elovl2, Elovl5, tb, Elovl3, Elovl1, Elovl4
